MNXR201067: reaction in the MetaNetX namespace

Reaction: 1,2-dihexanoylglycerol (MNXM1129742) + (7Z,10Z,13Z)-hexadecatrienoyl-CoA (MNXM744733) = 1,2-dihexanoyl-3-(7Z,10Z,13Z-hexadecatrienoyl)-glycerol (MNXM1129747) + CoA (MNXM727276)
Mass and charge balanced.

The same reaction in each source database:
- Rhea 68208: (7Z,10Z,13Z)-hexadecatrienoyl-CoA + 1,2-dihexanoylglycerol = 1,2-dihexanoyl-3-(7Z,10Z,13Z-hexadecatrienoyl)-glycerol + CoA
